Causal activity model. Organism: Homo sapiens.

1. histone H3K9 trimethyltransferase activity, enabled by SUV39H1 [direct assay: PMID 10949293]
   occurs in: heterochromatin [PMID 10671371]
   part of: heterochromatin organization [PMID 11242053]
   provides input for step 3 (CBX5 histone H3K9me2/3 reader activity) [direct assay: PMID 10949293]

2. histone H3Y41 kinase activity, enabled by JAK2 [direct assay: PMID 19783980]
   occurs in: chromatin [PMID 19783980]
   part of: negative regulation of protein localization to chromatin [PMID 19783980]
   directly negatively regulates (-) step 3 (CBX5 histone H3K9me2/3 reader activity) [direct assay: PMID 19783980]

3. histone H3K9me2/3 reader activity, enabled by CBX5 [direct assay: PMID 40440427]
   occurs in: heterochromatin [PMID 40440427]
   part of: heterochromatin organization [PMID 40440427]

Gene products: CBX5, JAK2, SUV39H1

Model: JAK2 phosphorylates histone H3 at Tyr-41, promoting exclusion of CBX5/HP1 from chromatin (Human).